hsa-miR-3613-5p
Homo sapiens, DIANA-TarBase

Experimentally supported targets (71):
ABCA12, ACBD5, ADAM20, ALK, APOO, ATXN1, BRCC3, BUB3, CA12, CD48, CD58, CDK6, CLIP3, CNOT4, DIS3L, EPC2, FAM8A1, FHIP2A, FRYL, H2BC15, IPO9, KDELR1, KDM5C, LMNB2, MEF2A,
MINDY2, MLLT10, MSANTD4, MTCL2, MTF1, NFAT5, NIPBL, NMT1, NMT2, NR3C1, NUFIP2, NUP188, ORMDL3, PARD6B, PARM1, PCGF3, PGPEP1, PLA2G15, PSMB4, RAB11FIP2, RAB27A, RAC1, RERE, REV3L, RLF,
SCAF8, SEPHS1, SF3B1, SHMT2, SMC1A, SMIM13, SNRNP200, SYPL1, TMTC4, TOB2, TRIM33, TRMT1L, TSPAN33, UBE3C, VPS35, XPR1, ZCCHC3, ZKSCAN1, ZNF280D, ZNF652, ZNF678
